Natural products targeting glycolysis in cancer
Natural products targeting glycolysis in cancer. Yuanyuan Zhao, et al. Front Pharmacol. 2022;13:1036502. PMC9663463, F3

Natural products inhibit glycolysis through the PI3K-AKT-mTOR pathway.
